MNXR204249: reaction in the MetaNetX namespace

Reaction: L-leucine + L-arginine + L-phenylalanine = Arginyl-Leucyl-Phenylalanine + 2 H2O
Mass and charge balanced.
Compounds:
- L-leucine (MNXM1106761; chebi:57427), C6H13NO2, charge 0, SMILES CC(C)C[C@H]([NH3+])C(=O)[O-]
- L-arginine (MNXM739527; chebi:32682), C6H15N4O2, charge 1, SMILES NC(=[NH2+])NCCC[C@H]([NH3+])C(=O)[O-]
- L-phenylalanine (MNXM741664; chebi:58095), C9H11NO2, charge 0, SMILES [NH3+][C@@H](CC1=CC=CC=C1)C(=O)[O-]
- Arginyl-Leucyl-Phenylalanine (MNXM1560563; vmhM:argleuphe), C21H35N6O4, charge 1, SMILES [H]/N=C(/N)NCCCC([NH3+])C(O)=NC(CC(C)C)C(O)=NC(CC1=CC=CC=C1)C(=O)O
- H2O (WATER; mnx:WATER), H2O, charge 0, SMILES [H]O[H]

The same reaction in each source database:
- VMH ARGLEUPHEr: 2 Water + Arginyl-Leucyl-Phenylalanine => L-arginine + L-leucine + L-phenylalanine
